ACE2 mechanism
Manipulation of ACE2 expression in COVID-19. Farhan Chaudhry, et al. Open Heart. 2020;7(2):e001424. PMC7757413, F2

The ACE2 mechanism. Ang II is converted by ACE2 to become Ang-(1–7). Ang-(1–7) activates the MAS receptor signalling pathway, which then inhibits ERK/NF-κB, resulting in no cytokine release. Ang II, angiotensin II; ERK, extracellular signal-regulated kinase; MAS, mitochondrial assembly; NF-κB, nuclear factor kappa B; NO, nitric oxide; PSNS, parasympathetic nervous system; SNS, sympathetic nervous system.

Text mining of the figure suggests these Mus musculus genes: Ace2, Ang3, Ang2, Ang4, Ang5, Ang6
